Reaction: H2O + O-(alpha-L-Idopyranosyluronic acid 2-sulfate)-(1->4)-2,5-anhydro-D-mannitol 6-sulfate <-> Sulfate + O-(alpha-L-Idopyranosyluronic acid)-(1->4)-2,5-anhydro-D-mannitol 6-sulfate (SABIO-RK)
MetaNetX Reaction: MNXR132080

Homo sapiens: iduronate-2-sulfatase (EC 3.1.6.13), IDS (P22304). Source: Identification and partial characterization of two enzyme forms of iduronate sulfatase from human placenta (PMID 6945876).
  O-(alpha-L-Idopyranosyluronic acid 2-sulfate)-(1->4)-2,5-anhydro-D-mannitol 6-sulfate + H2O => O-(alpha-L-Idopyranosyluronic acid)-(1->4)-2,5-anhydro-D-mannitol 6-sulfate + Sulfate; tissue placenta; rate law Michaelis-Menten; pH 5, 37 °C; Km(O-(alpha-L-Idopyranosyluronic acid 2-sulfate)-(1->4)-2,5-anhydro-D-mannitol 6-sulfate) 1.3e-05 M
  O-(alpha-L-Idopyranosyluronic acid 2-sulfate)-(1->4)-2,5-anhydro-D-mannitol 6-sulfate + H2O => O-(alpha-L-Idopyranosyluronic acid)-(1->4)-2,5-anhydro-D-mannitol 6-sulfate + Sulfate; tissue placenta; rate law Michaelis-Menten; pH 5, 37 °C; Km(O-(alpha-L-Idopyranosyluronic acid 2-sulfate)-(1->4)-2,5-anhydro-D-mannitol 6-sulfate) 1.5e-05 M